# Ror1-Ror2 complex

Organism: Mus musculus
Source: CORUM
Cell line: HEK cells, transfected, whole brain
Purification: anti bait coimmunoprecipitation; anti tag coimmunoprecipitation
Reference: PMID 19958813

These Ror complexes interacted with Wnt-5a mediating its effects on synaptogenesis. Ror proteins play a key role in Wnt-5a-activated signaling pathways leading to synapse formation in the mammalian centralnervous system.

Subunits (2):
- Ror2 (receptor tyrosine kinase-like orphan receptor 2): Tyrosine-protein kinase transmembrane receptor ROR2
- Ror1 (receptor tyrosine kinase-like orphan receptor 1): Inactive tyrosine-protein kinase transmembrane receptor ROR1

